S-adenosyl-L-methionine biosynthesis in Hordeum vulgare (Barley)

Class: Amino-acid biosynthesis

Sub-pathway: S-adenosyl-L-methionine from L-methionine
Step 1 of 1: S-adenosylmethionine synthase 1, gene SAM1, UniProt P50299, EC 2.5.1.6
  L-methionine + ATP + H2O = S-adenosyl-L-methionine + phosphate + diphosphate [RHEA:21080]
  Cofactors: Mn(2+), Mg(2+), Co(2+), K(+)
  Location: Cytoplasm
  Evidence for the pathway: by similarity
Step 1 of 1: S-adenosylmethionine synthase 2, gene SAM2, UniProt Q4LB23, EC 2.5.1.6
  L-methionine + ATP + H2O = S-adenosyl-L-methionine + phosphate + diphosphate [RHEA:21080]
  Cofactors: Mn(2+), Mg(2+), Co(2+), K(+)
  Location: Cytoplasm
  Function: Catalyzes the formation of S-adenosylmethionine from methionine and ATP. The reaction comprises two steps that are both catalyzed by the same enzyme: formation of S-adenosylmethionine (AdoMet) and triphosphate, and subsequent hydrolysis of the triphosphate.
  Evidence for the pathway: by similarity
Step 1 of 1: S-adenosylmethionine synthase 3, gene SAM3, UniProt Q4LB22, EC 2.5.1.6
  L-methionine + ATP + H2O = S-adenosyl-L-methionine + phosphate + diphosphate [RHEA:21080]
  Cofactors: Mn(2+), Mg(2+), Co(2+), K(+)
  Location: Cytoplasm
  Evidence for the pathway: by similarity
Step 1 of 1: S-adenosylmethionine synthase 4, gene SAM4, UniProt Q4LB21, EC 2.5.1.6
  L-methionine + ATP + H2O = S-adenosyl-L-methionine + phosphate + diphosphate [RHEA:21080]
  Cofactors: Mn(2+), Mg(2+), Co(2+), K(+)
  Location: Cytoplasm
  Function: Catalyzes the formation of S-adenosylmethionine from methionine and ATP. The reaction comprises two steps that are both catalyzed by the same enzyme: formation of S-adenosylmethionine (AdoMet) and triphosphate, and subsequent hydrolysis of the triphosphate.
  Evidence for the pathway: by similarity
